Desulfoglucotropeolin (cpd00787) in ModelSEED biochemistry

formula C14H19NO6S, charge 0, mass 329.0; SMILES OC[C@H]1O[C@@H](S/C(Cc2ccccc2)=N\O)[C@H](O)[C@@H](O)[C@@H]1O; InChIKey QXWFHEDNDCNERW-RFEZBLSLSA-N

Synonyms: (Z)-desulfoglucotropeolin; 1-S-[(1Z)-N-hydroxy-2-phenylethanimidoyl]-1-thio-beta-D-glucopyranose; benzyl-desulfoglucosinolate; desulfoglucotropaeolin

KEGG C01069; MetaCyc BENZYL-DESULFOGLUCOSINOLATE; ChEBI 136422

Formed in:
- UDP-glucose + Phenylthioacetohydroximate <=> UDP + Desulfoglucotropeolin (rxn02299, EC 2.4.1.195)
- Phenylthioacetohydroximate + UDP-GLUCOSE <=> UDP + Desulfoglucotropeolin (rxn17554, EC 2.4.1.195)
Consumed in:
- 3-phosphoadenylylsulfate + Desulfoglucotropeolin <=> Adenosine 3-5-bisphosphate + H+ + Glucotropeolin (rxn02300, EC 2.8.2.24)